Curated chemical-gene interactions, Comparative Toxicogenomics Database
Organism: Mus musculus

The compound results in increased activity of protein:
- Cyp2a5 (PMID 9007836)

The compound results in increased expression of mRNA:
- Cyp2b10 (PMID 26928356)

The compound results in decreased activity of protein:
- Ppox (PMID 7697001)

Interactions in context:
- NR1I3 gene mutant form inhibits the reaction [the compound results in increased expression of CYP2B10 mRNA] (PMID 26928356)
- NR1I3 gene mutant form results in decreased susceptibility to the compound (PMID 26928356)

Compound: acifluorfen (MeSH C018425)
